MNXR200760: reaction in the MetaNetX namespace

Reaction: UDP (MNXM1102128) + 3-O-[alpha-D-Xyl-(1->3)-beta-D-GlcA-(1->4)-beta-D-Xyl-(1->4)-Rib-ol-P-Rib-ol-P-3-beta-D-GalNAc-(1->3)-beta-D-GlcNAc-(1->4)-(O-6-P-alpha-D-Man)]-Thr-[protein] (MNXM1563274) = UDP-alpha-D-xylose (MNXM1363954) + 3-O-[beta-D-GlcA-(1->3)-beta-D-Xyl-(1->4)-Rib-ol-P-Rib-ol-P-3-beta-D-GalNAc-(1->3)-beta-D-GlcNAc-(1->4)-(O-6-P-alpha-D-Man)]-Thr-[protein] (MNXM1563273)
Not balanced or not checked.
Compounds:
- UDP (MNXM1102128; chebi:58223), C9H11N2O12P2, charge -3, SMILES O=C1C=CN([C@@H]2O[C@H](COP(=O)([O-])OP(=O)([O-])[O-])[C@@H](O)[C@H]2O)C(=O)N1
- 3-O-[alpha-D-Xyl-(1->3)-beta-D-GlcA-(1->4)-beta-D-Xyl-(1->4)-Rib-ol-P-Rib-ol-P-3-beta-D-GalNAc-(1->3)-beta-D-GlcNAc-(1->4)-(O-6-P-alpha-D-Man)]-Thr-[protein] (MNXM1563274; rheaG:17483)
- UDP-alpha-D-xylose (MNXM1363954; chebi:57632), C14H20N2O16P2, charge -2, SMILES O=C1C=CN([C@@H]2O[C@H](COP(=O)([O-])OP(=O)([O-])O[C@H]3OC[C@@H](O)[C@H](O)[C@H]3O)[C@@H](O)[C@H]2O)C(=O)N1
- 3-O-[beta-D-GlcA-(1->3)-beta-D-Xyl-(1->4)-Rib-ol-P-Rib-ol-P-3-beta-D-GalNAc-(1->3)-beta-D-GlcNAc-(1->4)-(O-6-P-alpha-D-Man)]-Thr-[protein] (MNXM1563273; rheaG:17482)

The same reaction in each source database:
- Rhea 57336: 3-O-[beta-D-GlcA-(1->3)-beta-D-Xyl-(1->4)-Rib-ol-P-Rib-ol-P-3-beta-D-GalNAc-(1->3)-beta-D-GlcNAc-(1->4)-(O-6-P-alpha-D-Man)]-Thr-[protein] + UDP-alpha-D-xylose = 3-O-[alpha-D-Xyl-(1->3)-beta-D-GlcA-(1->4)-beta-D-Xyl-(1->4)-Rib-ol-P-Rib-ol-P-3-beta-D-GalNAc-(1->3)-beta-D-GlcNAc-(1->4)-(O-6-P-alpha-D-Man)]-Thr-[protein] + UDP + H(+)
